MNXR158932: Homogentisate solanesyltransferase

Reaction: 2-Methyl-6-solanyl-1,4-benzoquinol + diphosphate + CO2 = All-trans-Nonaprenyl diphosphate + homogentisate
Not balanced or not checked.
Compounds:
- 2-Methyl-6-solanyl-1,4-benzoquinol (MNXM1091711; biggM:2m6sbenzq)
- diphosphate (MNXM11; chebi:33019), HO7P2, charge -3, SMILES [H]OP(=O)([O-])OP(=O)([O-])[O-]
- CO2 (MNXM13; chebi:16526), CO2, charge 0, SMILES O=C=O
- All-trans-Nonaprenyl diphosphate (MNXM1093442; biggM:npdp)
- homogentisate (MNXM345; chebi:16169), C8H7O4, charge -1, SMILES O=C([O-])CC1=CC(O)=CC=C1O

The same reaction in each source database:
- BiGG HST_h (Homogentisate solanesyltransferase): CO2 CO2 + Diphosphate + 2-Methyl-6-solanyl-1,4-benzoquinol = H+ + Homogentisate C8H7O4 + All-trans-Nonaprenyl diphosphate
